Left side:
- (9Z,12Z)-octadecadienoate [linoleate]: CHEBI:30245; formula C18H31O2, charge -1; SMILES CCCCC/C=C\C/C=C\CCCCCCCC(=O)[O-]
- H2O [water]: CHEBI:15377; formula H2O, charge 0; SMILES O
Right side:
- (10S)-hydroxy-(12Z)-octadecenoate [10(S)-HOME(1−)]: CHEBI:194434; formula C18H33O3, charge -1; SMILES CCCCC/C=C\C[C@@H](O)CCCCCCCCC(=O)[O-]
Reaction SMILES (left to right): CCCCC/C=C\C/C=C\CCCCCCCC(=O)[O-].[H]O[H]>>CCCCC/C=C\C[C@@H](O)CCCCCCCCC(=O)[O-]
Status: approved, chemically balanced.

Enzymes curated in Swiss-Prot (1 proteins, 1 organisms):
- Lactiplantibacillus plantarum (Lactobacillus plantarum): cla-hy, Linoleate hydratase (G9MAP1; physiological direction left-to-right and right-to-left; experimental; PMID:24127592, PMID:25476761)

Literature: PMID:25476761, PMID:22093837, PMID:24127592

These participants make up RHEA:75723: (9Z,12Z)-octadecadienoate + H2O = (10S)-hydroxy-(12Z)-octadecenoate
Specific form of: (9Z,12Z)-octadecadienoate + H2O = (12Z)-10-hydroxyoctadecenoate (RHEA:76599)
